Organism: Homo sapiens
Source: CORUM
Cell line: HEK293 cells
Purification: beta galactosidase complementation
Reference: PMID 17023202

Subunits (2):
- GPR4 (G protein-coupled receptor 4): G-protein coupled receptor 4
- S1PR3 (sphingosine-1-phosphate receptor 3): Sphingosine 1-phosphate receptor 3

Complex: GPR4-S1PR3 complex
Functions: sphingosine-1-phosphate receptor signaling pathway; G protein-coupled receptor signaling pathway
